Pathway figure: The potential pathways and mechanisms of genes associated with skin colour-related phenotypes
Paper: Genetic determinants of skin ageing: a systematic review and meta-analysis of genome-wide association studies and candidate genes. Chloe Wong, et al. J Physiol Anthropol. 2025;44(NA). PMC11806588, F2
Text mining of the figure suggests these Homo sapiens genes: ASIP, AFG3L1P, MC1R, CPNE7, SPG7, IRF4, TUBB3, DEF8, DPEP1

Caption: Summary of the potential pathways and mechanisms of genes associated with skin colour-related phenotypes. (i) AFG3L1P is in strong linkage disequilibrium with MC1R, a gene critical for melanin synthesis; (ii) ASIP promotes the synthesis of darker eumelanin over lighter pheomelanin; (iii) CPNE7 and (iv) TUBB3 contribute to melanosome organisation through its role in microtubule expansion; (v) DPEP1 and (vi) DEF8 inhibit melanocyte cell division via the negative regulation of the leukotriene D4 signalling pathway and autophagy, respectively; (vii) IRF4 upregulates TYR expression, a gene essential for melanin synthesis; (viii) SPG7 levels inversely correlate with melatonin, which negatively regulates melanin synthesis, linking SPG7 to melanin production; and (ix) TYR catalyses the conversion of tyrosine to melanin
